Hypothesis of miR-567 modulation in healthy and BC cells
MicroRNA-567 dysregulation contributes to carcinogenesis of breast cancer, targeting tumor cell proliferation, and migration. Gloria Bertoli, et al. Breast Cancer Res Treat. 2017;161(3):605-616. PMC5241340, F8

Hypothesis of miR-567 modulation in healthy and BC cells. When miR-567 is expressed, TGF-β, bound to its receptor (two subunits), activates the pathway that leads to the phosphorylation of downstream effectors (i.e., SMAD2 and 3) and to the downregulation of KPN family member. The last effect could be mediated by miR-567 activity. miR-567 could possibly also modulate SMAD4 effector, needed for the transcriptional activation of TGF-β target genes. In aggressive BC cell, TGF-β is upregulated, and the higher activation of its pathway leads to transcription of genes involved in the proliferation control and invasion. The reduction of miR-567 observed in aggressive BC could lead to increase of KPN family members, facilitating the growth of the tumor. TGFβr = TGFβ receptor

Automatic matches of the figure's words to Homo sapiens gene names (unchecked): SMAD3, MIR567, SMAD4, SMAD2
